Regulon: TPP regulon
Species: Erwinia amylovora ATCC 49946
Database: RegPrecise 3
Biological process: Thiamine biosynthesis
Effector: Thiamine pyrophosphate
Regulator family: RF00059
Regulog: TPP - Enterobacteriales
Regulator type: RNA regulatory element
Size: 11 genes in 4 operons
Method: comparative genomics reconstruction; positions are relative to the first gene's start codon

Regulated operons:
Operon thiB-thiP-thiQ
  Element: CGCCGGATCAATGGC... at -135 (score 49.3)
  thiB (EAM_0677): Thiamin ABC transporter, substrate-binding component
  thiP (EAM_0676): Thiamin ABC transporter, transmembrane component
  thiQ (EAM_0675): Thiamin ABC transporter, ATPase component / Thiamine transport ATP-binding protein thiQ
Operon thiM-thiD
  Element: GACCAATGACTCGGG... at -137 (score 68.4)
  thiM (EAM_2193): Hydroxyethylthiazole kinase (EC 2.7.1.50)
  thiD (EAM_2192): Phosphomethylpyrimidine kinase (EC 2.7.4.7)
Operon thiO-thiS-thiG-thiF
  Element: TAGTTCCTGTCAGGG... at -147 (score 62.9)
  thiO (EAM_P120): Glycine oxidase ThiO (EC 1.4.3.19)
  thiS (EAM_P119): Sulfur carrier protein ThiS
  thiG (EAM_P118): Thiazole synthase
  thiF (EAM_P117): Sulfur carrier protein adenylyltransferase ThiF
Operon thiC-thiE
  Element: CATTATCTTGTCGGA... at -191 (score 76.4)
  thiC (EAM_0240): Phosphomethylpyrimidine synthase ThiC
  thiE (EAM_0239): Thiamin-phosphate pyrophosphorylase (EC 2.5.1.3)
